Causal activity model. Organism: Xenopus laevis.

1. activity of adprhl1.L (adjacent to Z disc) [morpholino experiment, mutant phenotype: PMID 32726316]
   is causally upstream of or within step 3 (ventricular cardiac myofibril assembly) [morpholino experiment, mutant phenotype: PMID 32726316]; step 2 (actin filament polymerization) [morpholino experiment, mutant phenotype: PMID 32726316]; post-anal tail morphogenesis [morpholino experiment: PMID 32726316]
2. actin filament polymerization
   part of: ventricular cardiac myofibril assembly [PMID 32726316]
3. ventricular cardiac myofibril assembly
   part of: cardiac ventricle development (part of heart development) [PMID 32726316]

Gene products: adprhl1.L

Model: XB-ART-57216:Defective heart chamber growth and myofibrillogenesis after knockout of adprhl1